cis-keto1-trehalose-monomyclolate-phosphate (cpd16938) in ModelSEED biochemistry

formula C96H184O17P, charge -1, mass 1639.0

Formed in:
- H+ + Trehalose 6-phosphate + cis-cyclopropane-keto-meroacid-1-mycolate-ppm <=> cis-keto1-trehalose-monomyclolate-phosphate + Polyprenyl-mannose (rxn13557)
Consumed in:
- H2O + cis-keto1-trehalose-monomyclolate-phosphate <=> Phosphate + H+ + cis-keto1-trehalose-monomyclolate (rxn13552)